PAR cell polarity complex
Organism: Drosophila melanogaster
Complex Portal accession: CPX-2409
Also called: PAR-atypical PKC complex

Conserved serine/threonine kinase complex that localises at tight junctions where it is required for the establishment of a cell polarity axis during the cell division cycle of epithelial cells.

Gene Ontology: PAR polarity complex (GO:0120157); establishment or maintenance of cell polarity (GO:0007163)

Components:
- aPKC (Atypical protein kinase C, UniProt A1Z9X0)
- par-6 (UniProt O97111)
- baz (UniProt Q0KHR3)

EC: 2.7.11.13
Rhea reactions: Rhea 17989, Rhea 46608
Evidence: biological system reconstruction evidence based on inference from background scientific knowledge used in manual assertion (ECO:0005547)
References: PMID 20392741, PMID 29651238, PMID 32385244